Pathway figure: The cell wall of S
Paper: Could Proteomic Research Deliver the Next Generation of Treatments for Pneumococcal Meningitis?. U. R. Goonetilleke, et al. Interdiscip Perspect Infect Dis. 2009;2009:214216. PMC2688656, F3

Caption: (a) The cell wall of S. pneumoniae has a diverse protein population. Proteins such as pneumolysin can trigger apoptosis on entering cells by destruction of the mitochondria. In addition oxidising components such as hydrogen peroxide can trigger apoptosis and necrosis. (b) The host immune response will most likely be made up of complement and cytokines which can activate transmembrane death receptors such as Fas. This will cause receptors to aggregate together on the cell surface leading to apoptosis. The adaptor protein Fas-associated death domain protein (FADD) activates caspase-8, an initiator protein, to form a signal complex to directly activate caspase-3. Active caspase-8 can also cleave BID protein to tBID, which acts as a signal on the membrane of mitochondria to facilitate the release of cytochrome c in the intrinsic pathway. The mitochondrial stress pathway is initiated when proapoptotic proteins in the cytoplasm, BAX, and BID stimulate the rupture of the mitochondria. The release of mitochondrial content is aided by the protein BAK. In the caspase dependant pathway, cytochrome c released from the mitochondria forms a complex in the cytoplasm with adenosine triphosphate (ATP) and apoptotic protease activating factor-1 (Apaf-1). This complex activates caspase-9, an initiator protein. In return, the activated caspase-9 works together with the complex of cytochrome c, ATP, and Apaf-1 to form an apoptosome, which in turn activates caspase-3, the effector protein that initiates degradation. The caspase independent pathway (pyknosis) is as a result of apoptosis inducing factor (AIF). The necrotic pathway is activated in severe meningitis. Alterations in the concentration of cytoplasmic calcium could signal the mobilisation of executioner cathepsin proteases and other hydrolases, through calpain activation. Calpains have been implicated in the activation of proapoptotic caspase proteases; hence the later steps of necrosis correlate with the later steps of apoptosis.
